Curated chemical-gene interactions, Comparative Toxicogenomics Database
Organism: Lithobates pipiens

Interactions in context:
- the compound inhibits the reaction [FGF2 protein results in increased expression of BDNF mRNA] (PMID 16269011)
- the compound inhibits the reaction [FGF2 protein results in increased phosphorylation of CREB1 protein] (PMID 16269011)
- the compound inhibits the reaction [FGF2 protein results in increased expression of NTRK2 mRNA] (PMID 16269011)
- the compound inhibits the reaction [FGF2 protein results in increased phosphorylation of MAPK1 protein] (PMID 16269011)

Compound: N-(2-(4-bromocinnamylamino)ethyl)-5-isoquinolinesulfonamide (MeSH C063509)
